Pathway figure: Mitochondrial respiratory chain
Paper: The clinical maze of mitochondrial neurology. Salvatore DiMauro, et al. Nat Rev Neurol. ;9(8):429-444. PMC3959773, F1
Candidate Homo sapiens genes, from OCR of the figure and alias matching: CPT2, PDSS1, PDSS2, COQ2, COQ3, COQ6, COQ9, ETFDH
Candidate Mus musculus genes, from OCR of the figure and alias matching: Pdss1, Pdss2, Coq2, Coq3, Coq6, Coq9, Etfdh

Caption: The mitochondrial respiratory chain. Electrons derived from cellular dehydrogenases in the Krebs cycle and in β-oxidation spirals are passed ‘horizontally’ along four protein complexes and two small carriers (the electron transport chain) that are embedded in the MIM. The electrons travel from complex I (an NADH dehydrogenase) and complex II (a succinate dehydrogenase) to CoQ10 (a small mobile electron carrier also known as ubiquinone), then to complex III (ubiquinone oxidoreductase), cytochrome c (another small mobile electron carrier) and complex IV (cytochrome c oxidase), ultimately producing water. Concomitant with this horizontal flow of electrons, ‘vertical’ vectorial transport of dehydrogenase-derived protons from the matrix across the MIM into the intermembrane space takes place. This process creates an electrochemical proton gradient across the MIM that is used to drive complex V (F0F1-ATP synthase), a rotary motor that converts ADP to ATP. Conventionally, the five complexes comprise the oxidative phosphorylation system. The biosynthetic pathway of CoQ10, beginning with acetyl-CoA, is shown on the right; mutated biosynthetic genes that cause deficiency are show in bold text. Abbreviations: ANT, adenine nucleotide translocator; CACT, carnitine–primary CoQ10 acylcarnitine translocator; CoA, coenzyme A; CoQ10, coenzyme Q10; CPT, carnitine palmitoyltransferase; DIC, dicarboxylate carrier; ETF, electron-transfer flavoprotein; ETF-DH, ETF-dehydrogenase; FAD, flavin adenine dinucleotide; IMS, intermembrane space; MIM, mitochondrial inner membrane; MOM, mitochondrial outer membrane; PDHC, pyruvate dehydrogenase complex; TCA, tricarboxylic acid. Image first printed in Molecular Neurology.
